Organism: Rattus norvegicus
Assembly: Heterotetramer

Components:
1. Grin1 (Glutamate receptor ionotropic, NMDA 1, UniProt P35439)
2. Grin2a (Glutamate receptor ionotropic, NMDA 2A, UniProt Q00959)
3. Grin2b (Glutamate receptor ionotropic, NMDA 2B, UniProt Q00960)

Ligands: glycine (CHEBI:15428); L-glutamic acid (L-glutamate, CHEBI:16015); N-methyl-D-aspartic acid (NMDA, CHEBI:31882); D-serine (CHEBI:16523); calcium ion (Ca2+, CHEBI:29108)
Antagonists: magnesium ion (Mg2+, CHEBI:18420); zinc ion (Zn2+, CHEBI:29105); proton (H+, CHEBI:24636)
Evidence: biological system reconstruction evidence based on paralogy evidence used in manual assertion (ECO:0005546)
References: PMID 22246434, PMID 18184566, PMID 25556790, PMID 19793963, PMID 26282925, PMID 24386575

Complex: NMDA receptor complex, GluN1-GluN2A-GluN2B
Complex Portal accession: CPX-295
Also called: Glutamate NMDA receptor; GRIN1/GRIN2A/GRIN2B; NMDA receptor complex, GluN1/2A/2B; N-methyl-D-aspartate receptor complex, GluN1-GluN2A-GluN2B

Voltage-gated ion channel of the ionotrophic glutamate receptor (iGluR) family that is characterised by high calcium permeability and very slow deactivation. Activated by simultaneous binding of glycine to GluN1 and L-glutamate to GluN2. Blocked by physiological concentrations of extracellular magnesium which is released by membrane depolarization. Predominantly post-synaptic receptor that mediates mostly the late/slow phase of the majority of the fast excitatory neurotransmission in the mammalian brain where it plays a key role in synaptic plasticity, synaptogenesis, excitotoxicity, memory acquisition and learning. Combinations of different receptor isoforms and their splice variants result in formation of ion channels with distinct spatiotemporal expression patterns and pharmacological and electrophysiological properties. Replacement of one or more subunits with GluN3A (Q8TCU5) or GluN3B (O60391) subunits results in relatively Ca2+-impermeable cation channels that are resistant to Mg2+.

Properties: Obligate heterotetramer formed around a central pore, with distinct domains that are arranged in parallel for all subunits. Topology of the N1/N2 units probably of 1-2-1-2 arrangement but some experiments suggest 1-1-2-2 arrangement. The GluN1 subunits occupy a proximal position, closer to the central axis of the channel pore than that of GluN2/N3 subunits. GluN1 and GluN3 bind allosteric activators glycine or D-serine and GluN2 binds allosteric activators L-glutamate or NMDA at the extracellular ligand-binding domain formed by the N1-N2/N3 heterodimers. NMDA mimicks the action of glutamate, specifically binds to GluN2 subunits and regulates the NMDA-type iGlu receptors only. Polyamines act as allosteric modulators by binding to the extracellular n-terminal domain (NTD). Zn2+ acts as an allosteric inhibitor by binding to the bilobed cleft of the NTD. H+ also acts as an allosteric inhibitor but its binding site remains uncertain. Mg2+ binds the "GluN2 S/L site" of the transmembrane domain.

Gene Ontology: N-methyl-D-aspartate selective glutamate receptor activity (GO:0004972); postsynaptic membrane (GO:0045211); extracellular-glutamate-gated ion channel activity (GO:0005234); voltage-gated cation channel activity (GO:0022843); glycine binding (GO:0016594); glutamate binding (GO:0016595); calcium ion binding (GO:0005509); ionotropic glutamate receptor signaling pathway (GO:0035235); regulation of neuronal synaptic plasticity (GO:0048168); positive regulation of synaptic transmission, glutamatergic (GO:0051968); cation transmembrane transport (GO:0098655); regulation of cation transmembrane transport (GO:1904062); positive regulation of excitatory postsynaptic membrane potential (GO:2000463); N-methyl-D-aspartate selective glutamate receptor complex (GO:0017146); zinc ion binding (GO:0008270); proton binding (GO:1901691); magnesium ion binding (GO:0000287); plasma membrane (GO:0005886)